Organism: Arabidopsis thaliana
Source: ATRM (Arabidopsis Transcriptional Regulatory Map)

Activated targets (3):
- ICK5 (AT1G49620), Cyclin-dependent kinase inhibitor family protein: PMID 18665917
- MYB88 (AT2G02820), myb domain protein 88: PMID 18665917
- GSTF8 (AT2G47730), glutathione S-transferase phi 8: PMID 9207153, 14617062, 10074718, 9011080

Regulon: OBP1 regulon
Regulator gene: AT3G50410, OBF binding protein 1
